Kinetic measurements of one enzymatic reaction
Pseudomonas aeruginosa: dihydropyrimidinase (EC 3.5.2.2), dht (Q9I676). Source: Inhibition of a Putative Dihydropyrimidinase from Pseudomonas aeruginosa PAO1 by Flavonoids and Substrates of Cyclic Amidohydrolases (PMID 25993634).
  - forward direction; cofactor Co2+; rate law Michaelis-Menten; recombinant; pH 8, 25 °C; Vmax/Km(5-Propylhydantoin) 0.0025 l g^-1 s^-1, concentration(unknown compound) 0.005 to 0.035 mg/ml, Vmax 2e-05 ± 1.667e-06 mol s^-1 g^-1, Km(5-Propylhydantoin) 0.0081 ± 0.0015 M, concentration(5-Propylhydantoin) 0 to 0.04 M
  - forward direction; inhibited by Myricetin; cofactor Co2+
  - forward direction; inhibited by (+)-Dihydromyricetin; cofactor Co2+

Reaction: H2O + 5-Propylhydantoin <-> N-Carbamoylnorvaline (SABIO-RK)